Left side:
- 1,3-di-(9Z)-octadecenoyl-2-hexadecanoylglycerol [1,3-dioleoyl-2-palmitoylglycerol]: CHEBI:75846; formula C55H102O6, charge 0; SMILES CCCCCCCC/C=C\CCCCCCCC(=O)OCC(COC(=O)CCCCCCC/C=C\CCCCCCCC)OC(=O)CCCCCCCCCCCCCCC
- H2O [water]: CHEBI:15377; formula H2O, charge 0; SMILES O
Right side:
- 2-hexadecanoyl-3-(9Z)-octadecenoyl-sn-glycerol [2-palmitoyl-3-oleoyl-sn-glycerol]: CHEBI:75870; formula C37H70O5, charge 0; SMILES CCCCCCCC/C=C\CCCCCCCC(=O)OC[C@@H](CO)OC(=O)CCCCCCCCCCCCCCC
- (9Z)-octadecenoate [oleate]: CHEBI:30823; formula C18H33O2, charge -1; SMILES CCCCCCCC/C=C\CCCCCCCC(=O)[O-]
- H(+) [hydron]: CHEBI:15378; formula H, charge 1; SMILES [H+]
Reaction SMILES (left to right): CCCCCCCC/C=C\CCCCCCCC(=O)OCC(COC(=O)CCCCCCC/C=C\CCCCCCCC)OC(=O)CCCCCCCCCCCCCCC.[H]O[H]>>CCCCCCCC/C=C\CCCCCCCC(=O)OC[C@@H](CO)OC(=O)CCCCCCCCCCCCCCC.CCCCCCCC/C=C\CCCCCCCC(=O)[O-].[H+]
Status: approved, chemically balanced.

Enzymes curated in Swiss-Prot (4 proteins, 4 organisms):
- Mus musculus (Mouse): Pnpla2, Patatin-like phospholipase domain-containing protein 2 (Q8BJ56; physiological direction left-to-right; experimental; PMID:23066022)
- Bos taurus (Bovine): PNPLA2, Patatin-like phospholipase domain-containing protein 2 (Q2KI18; physiological direction left-to-right; by similarity)
- Homo sapiens (Human): PNPLA2, Patatin-like phospholipase domain-containing protein 2 (Q96AD5; physiological direction left-to-right; by similarity)
- Rattus norvegicus (Rat): Pnpla2, Patatin-like phospholipase domain-containing protein 2 (P0C548; physiological direction left-to-right; by similarity)

Literature: PMID:23066022

These participants make up RHEA:38431: 1,3-di-(9Z)-octadecenoyl-2-hexadecanoylglycerol + H2O = 2-hexadecanoyl-3-(9Z)-octadecenoyl-sn-glycerol + (9Z)-octadecenoate + H(+)
Gene Ontology function: GO:0004806 triacylglycerol lipase activity
Specific form of: a triacyl-sn-glycerol + H2O = a 2,3-diacyl-sn-glycerol + a fatty acid + H(+) (RHEA:38499)
